Pathway figure: IDH mutation in glioma: molecular mechanisms and potential therapeutic targets
Paper: IDH mutation in glioma: molecular mechanisms and potential therapeutic targets. Sue Han, et al. Br J Cancer. 2020 May 26;122(11):1580-1589. PMC7250901, F2
Text mining of the figure suggests these Mus musculus genes: Gls, Bcat1, Hif1a

Caption: Acquisition of IDH mutant results in substantial metabolic reprogramming. Neomorphic activity depletes the Krebs cycle by exhausting α-KG for D-2-HG production. Metabolites such as glutamine, glutamate and branched-chain amino acids (BCAA) serve as compensatory sources to fuel cellular metabolism. D-2-HG further impacts cellular metabolism such as the biosynthesis of glutamate and NAD. D-2-HG affects the biological function of PHD2, whereas the alterations in hypoxia-sensing pathway remain unclear.
